probable transcriptional regulator (PA3321)

Organism: Pseudomonas aeruginosa PAO1
Location: Cytoplasmic
General function: regulation of transcription, DNA-templated
Specific function: sequence-specific DNA binding transcription factor activity